Pathway: protoporphyrin-IX biosynthesis
Organism: Leishmania major

Class: Porphyrin-containing compound metabolism

Sub-pathway: protoporphyrinogen-IX from coproporphyrinogen-III (O2 route)
Step 1 of 1: Oxygen-dependent coproporphyrinogen-III oxidase, gene LMAJ006828, UniProt P84155, EC 1.3.3.3
  coproporphyrinogen III + O2 + 2 H(+) = protoporphyrinogen IX + 2 CO2 + 2 H2O [RHEA:18257]
  Location: Cytoplasm

Sub-pathway: protoporphyrin-IX from protoporphyrinogen-IX
Step 1 of 1: Protoporphyrinogen IX dehydrogenase [quinone], gene hemG, UniProt Q4QIU7, EC 1.3.5.3
  protoporphyrinogen IX + 3 a menaquinone = protoporphyrin IX + 3 a menaquinol [RHEA:27409] PMID:24962471
  protoporphyrinogen IX + 3 a ubiquinone = protoporphyrin IX + 3 a ubiquinol [RHEA:63936] PMID:24962471
  protoporphyrinogen IX + 3 a quinone = protoporphyrin IX + 3 a quinol [RHEA:65032] PMID:24962471
  Cofactors: FMN
  Evidence for the pathway: curator inference (PMID:24962471)
